Fgf23 (MGI:MGI:1891427)
GO-CAM causal activity model. Organism: Mus musculus.

Annotated activities:
- Fgf23 has fibroblast growth factor receptor binding; input Kl [physical interaction: PMID 16436388]
- Fgf23 has fibroblast growth factor receptor binding; input Fgfr1 [physical interaction: PMID 16436388]
- Fgf23 acts causally upstream of or within intracellular phosphate ion homeostasis (occurs in blood) [mutant phenotype: PMID 15579309]
- Fgf23 acts causally upstream of or within positive regulation of MAPKKK cascade by fibroblast growth factor receptor signaling pathway [genetic interaction: PMID 16436388]
- Fgf23 acts causally upstream of or within fibroblast growth factor receptor signaling pathway [physical interaction: PMID 16436388]
- Fgf23 acts causally upstream of or within MAPK cascade [direct assay: PMID 24259513]
- Fgf23 acts causally upstream of or within regulation of bone mineralization [mutant phenotype: PMID 15579309]
Other statements:
- Fgf23 (located in extracellular region) [direct assay: PMID 24259513]